Fingolimod-relevant chemical structures
A Mechanistically Novel, First Oral Therapy for Multiple Sclerosis: The Development of Fingolimod (FTY720, Gilenya). Jerold Chun, et al. Discov Med. ;12(64):213-228. PMC3694567, F3

Fingolimod-relevant chemical structures. Fingolimod and fingolimod-phosphate (fingolimod-P) are structural analogues of sphingosine and sphingosine 1-phosphate (S1P), respectively. S1P is generated via the intracellular ceramide pathway, and ceramide is formed through de novo biosynthesis or degradation of the cell membrane constituent sphingomyelin. Ceramide is N-deacetylated to yield sphingosine, and both sphingosine and fingolimod are phosphorylated by sphingosine kinases to yield S1P and (S)-fingolimod-P, respectively, whereas (R)-fingolimod-P is not found in vivo. The (S)-fingolimod-P is the biologically active principle of the drug in animal models of autoimmune disease (; ).
